Verapamil
Clarias batrachus, Comparative Toxicogenomics Database, MeSH D014700

Interactions in context:
- Verapamil inhibits the reaction [Arsenic results in increased expression of CAPN2 protein] (PMID 21798276)
- Verapamil inhibits the reaction [Arsenic affects the localization of MAPK1 protein] (PMID 21798276)
- Verapamil inhibits the reaction [Arsenic results in increased phosphorylation of MAPK1 protein] (PMID 21798276)
- Verapamil inhibits the reaction [Arsenic affects the localization of MAPK3 protein] (PMID 21798276)
- Verapamil inhibits the reaction [Arsenic results in increased phosphorylation of MAPK3 protein] (PMID 21798276)
